fascin 1
KEGG ortholog K23551
Symbol: FSCN1

## Pathways
MicroRNAs in cancer (map05206)

## Functional classification
KEGG Orthology (KO) > Brite Hierarchies > Protein families: genetic information processing > Membrane trafficking
KEGG Orthology (KO) > Brite Hierarchies > Protein families: signaling and cellular processes > Cytoskeleton proteins
Membrane trafficking > Protein recycling > Rab GTPases and associated proteins > Other Rab GTPase associated proteins
Cytoskeleton proteins > Eukaryotic cytoskeleton proteins > Actin filaments / Microfilaments > Actin-binding proteins > Cross-linking proteins

## Genes in model organisms
Homo sapiens (human): FSCN1
Mus musculus (house mouse): Fscn1
Drosophila melanogaster (fruit fly): sn
Rattus norvegicus (rat): Fscn1
Danio rerio (zebrafish): fscn1a, fscn1b

## Cross-references
GO: 0051015

## References
Duh FM et al. cDNA cloning and expression of the human homolog of the sea urchin fascin and Drosophila singed genes which encodes an actin-bundling protein. DNA Cell Biol 13:821-7 (1994) PMID:8068206
